tRNA Charging in Escherichia coli CFT073
Subsystem of ic_1306, a genome-scale metabolic model of Escherichia coli CFT073. It holds 20 reactions and 20 genes.

- L-Arginine + ATP + TRNA(Arg) → AMP + L-Arginyl-tRNA(Arg) + Diphosphate in the cytosol. Arginyl-tRNA synthetase (EC 6.1.1.19), encoded by C_RS10850. KEGG R03646; MetaNetX MNXR95950.
- L-Asparagine + ATP + TRNA Asn → AMP + L-Asparaginyl-tRNA(Asn) + Diphosphate in the cytosol. Asparaginyl-tRNA synthetase (EC 6.1.1.22), encoded by C_RS05050. KEGG R03648; MetaNetX MNXR96064.
- L-Aspartate + ATP + TRNA(Asp) → AMP + L-Aspartyl-tRNA(Asp) + Diphosphate in the cytosol. Aspartyl-tRNA synthetase (EC 6.1.1.12, 6.1.1.23), encoded by C_RS10800. KEGG R05577; MetaNetX MNXR96101.
- ATP + L-Cysteine + TRNA(Cys) → AMP + L-Cysteinyl-tRNA(Cys) + Diphosphate in the cytosol. Cysteinyl-tRNA synthetase (EC 6.1.1.16, 6.1.1.15), encoded by C_RS02965. KEGG R03650; MetaNetX MNXR97018.
- ATP + Glycine + TRNA(Gly) → AMP + Glycyl-tRNA(Gly) + Diphosphate in the cytosol. Glycyl-tRNA synthetase (EC 6.1.1.14), encoded by C_RS20685 and C_RS20690. KEGG R03654; MetaNetX MNXR100365.
- ATP + L-Glutamine + TRNA(Gln) → AMP + L-Glutaminyl-tRNA(Gln) + Diphosphate in the cytosol. Glutaminyl-tRNA synthetase (EC 6.1.1.18), encoded by C_RS03590. KEGG R03652; MetaNetX MNXR100257.
- ATP + L-Leucine + TRNA(Leu) → AMP + L-Leucyl-tRNA(Leu) + Diphosphate in the cytosol. Leucyl-tRNA synthetase (EC 6.1.1.4), encoded by C_RS03410. KEGG R03657; MetaNetX MNXR101053.
- ATP + L-Histidine + TRNA(His) → AMP + L-Histidyl-tRNA(His) + Diphosphate in the cytosol. Histidyl-tRNA synthetase (EC 6.1.1.21), encoded by C_RS14425. KEGG R03655; MetaNetX MNXR100643.
- ATP + L-Lysine + TRNA(Lys) → AMP + L-Lysine-tRNA (Lys) + Diphosphate in the cytosol. Lysyl-tRNA synthetase (EC 6.1.1.6), encoded by C_RS16485. KEGG R03658; MetaNetX MNXR101264.
- ATP + L-Methionine + TRNA(Met) → AMP + L-Methionyl-tRNA (Met) + Diphosphate in the cytosol. Methionyl-tRNA synthetase (EC 6.1.1.10), encoded by metG [C_RS12535]. KEGG R03659; MetaNetX MNXR101488.
- 10-Formyltetrahydrofolate + L-Methionyl-tRNA (Met) → N-Formylmethionyl-tRNA + H+ + 5,6,7,8-Tetrahydrofolate in the cytosol. Methionyl-tRNA formyltransferase (EC 2.1.2.9), encoded by C_RS19210. KEGG R03940; MetaNetX MNXR99604.
- ATP + L-Isoleucine + TRNA(Ile) → AMP + L-Isoleucyl-tRNA(Ile) + Diphosphate in the cytosol. Isoleucyl-tRNA synthetase (EC 6.1.1.5), encoded by C_RS00135. KEGG R03656; MetaNetX MNXR100820.
- ATP + L-Proline + TRNA(Pro) → AMP + Diphosphate + L-Prolyl-tRNA(Pro) in the cytosol. Prolyl-tRNA synthetase (EC 6.1.1.15), encoded by C_RS01085. KEGG R03661; MetaNetX MNXR103208.
- ATP + L-Threonine + TRNA(Thr) → AMP + Diphosphate + L-Threonyl-tRNA(Thr) in the cytosol. Threonyl-tRNA synthetase (EC 6.1.1.3), encoded by C_RS10010. KEGG R03663; MetaNetX MNXR104848.
- ATP + TRNA(Tyr) + L-Tyrosine → AMP + Diphosphate + L-Tyrosyl-tRNA(Tyr) in the cytosol. Tyrosyl-tRNA synthetase (EC 6.1.1.1), encoded by C_RS09585. KEGG R02918; MetaNetX MNXR105001.
- ATP + TRNA(Trp) + L-Tryptophan → AMP + Diphosphate + L-Tryptophanyl-tRNA(Trp) in the cytosol. Tryptophanyl-tRNA synthetase (EC 6.1.1.2), encoded by C_RS19675. KEGG R03664; MetaNetX MNXR104948.
- ATP + TRNA(Val) + L-Valine → AMP + Diphosphate + L-Valyl-tRNA(Val) in the cytosol. Valyl-tRNA synthetase (EC 6.1.1.9), encoded by C_RS25295. KEGG R03665; MetaNetX MNXR105186.
- ATP + L-Serine + TRNA(Ser) → AMP + Diphosphate + L-Seryl-tRNA(Ser) in the cytosol. Seryl-tRNA synthetase (EC 6.1.1.11), encoded by C_RS04875. KEGG R03662; MetaNetX MNXR104350.
- ATP + L-Serine + TRNA(SeCys) → AMP + Diphosphate + L-Seryl-tRNA(Sec) in the cytosol. Seryl-tRNA synthetase (selenocystein) (EC 6.1.1.11), encoded by C_RS04875. MetaNetX MNXR104309.
- Selenophosphate + L-Seryl-tRNA(Sec) → H+ + Phosphate + L-Selenocysteinyl-tRNA(Sec) in the cytosol. Selenocysteine synthase (EC 2.9.1.1), encoded by C_RS20845. KEGG R08219; MetaNetX MNXR104314.

Genes: C_RS10850, C_RS05050, C_RS10800, C_RS02965, C_RS19210, C_RS20685, C_RS20690, C_RS03590, C_RS03410, C_RS14425, C_RS16485, metG, C_RS00135, C_RS01085, C_RS20845, C_RS10010, C_RS09585, C_RS19675, C_RS25295, C_RS04875